Relations of Homo sapiens MAPK6 in Comparative Toxicogenomics Database, through Pathway Commons

MAPK6 is affected by 1-nitropyrene [PMID 19041380]; 17beta-estradiol [PMID 31614463]; 17beta-hydroxy-5alpha-androstan-3-one [PMID 16631469, 29581250]; 2,3,7,8-tetrachlorodibenzodioxine [PMID 20106945, 21632981, 34747641]; FR900359 [PMID 37730182]; N(alpha)-methyl-L-tryptophan [PMID 31054353]; Tetrachlorobisphenol A [PMID 33582643, 36190352]; aflatoxin B1 [PMID 27153756]; all-trans-retinoic acid [PMID 33167477]; benzo[a]pyrene diol epoxide I [PMID 19150397]; bisphenol A [PMID 21786754, 30903817]; cadmium atom [PMID 24376830]; cobalt dichloride [PMID 19376846]; coumarin [PMID 35688186]; cyclosporin A [PMID 21632981, 25562108]; dicrotophos [PMID 28302478]; gefitinib [PMID 36190352]; hydrogen peroxide [PMID 20044591]; leflunomide [PMID 28988120]; methyl methanesulfonate [PMID 23649840]; mifepristone [PMID 17584828]; nickel atom [PMID 23195993]; oxybenzone [PMID 36581016]; silicon dioxide [PMID 25895662]; sodium arsenite [PMID 12760830, 16014739, 29361514].
MAPK6 is affected by sunitinib [PMID 31533062]; temozolomide [PMID 31758290]; valproic acid [PMID 23179753, 25979313]; wortmannin [PMID 36190352].